Organism: Streptococcus thermophilus (strain ATCC BAA-491 / LMD-9)

Sub-pathway: (S)-tetrahydrodipicolinate from L-aspartate
Step 3 of 4: 4-hydroxy-tetrahydrodipicolinate synthase, gene dapA (STER_1273), UniProt Q03K16, EC 4.3.3.7
  L-aspartate 4-semialdehyde + pyruvate = (2S,4S)-4-hydroxy-2,3,4,5-tetrahydrodipicolinate + H2O + H(+) [RHEA:34171]
  Location: Cytoplasm
  Function: Catalyzes the condensation of (S)-aspartate-beta-semialdehyde [(S)-ASA] and pyruvate to 4-hydroxy-tetrahydrodipicolinate (HTPA).
  Evidence for the pathway: by sequence model
Step 4 of 4: 4-hydroxy-tetrahydrodipicolinate reductase, gene dapB (STER_0460), UniProt Q03M29, EC 1.17.1.8
  (S)-2,3,4,5-tetrahydrodipicolinate + NAD(+) + H2O = (2S,4S)-4-hydroxy-2,3,4,5-tetrahydrodipicolinate + NADH + H(+) [RHEA:35323]
  (S)-2,3,4,5-tetrahydrodipicolinate + NADP(+) + H2O = (2S,4S)-4-hydroxy-2,3,4,5-tetrahydrodipicolinate + NADPH + H(+) [RHEA:35331]
  Location: Cytoplasm
  Function: Catalyzes the conversion of 4-hydroxy-tetrahydrodipicolinate (HTPA) to tetrahydrodipicolinate.
  Evidence for the pathway: by sequence model

Sub-pathway: LL-2,6-diaminopimelate from (S)-tetrahydrodipicolinate (acetylase route)
Step 1 of 3: 2,3,4,5-tetrahydropyridine-2,6-dicarboxylate N-acetyltransferase, gene dapH (STER_1814), UniProt Q03IN0, EC 2.3.1.89
  (S)-2,3,4,5-tetrahydrodipicolinate + acetyl-CoA + H2O = L-2-acetamido-6-oxoheptanedioate + CoA [RHEA:13085]
  Function: Catalyzes the transfer of an acetyl group from acetyl-CoA to tetrahydrodipicolinate.
  Evidence for the pathway: by sequence model
Step 3 of 3: N-acetyldiaminopimelate deacetylase, gene STER_1813, UniProt Q03IN1, EC 3.5.1.47
  N-acetyl-(2S,6S)-2,6-diaminopimelate + H2O = (2S,6S)-2,6-diaminopimelate + acetate [RHEA:20405]
  Evidence for the pathway: by sequence model

Pathway: L-lysine biosynthesis via DAP pathway (amino-acid biosynthesis) in Streptococcus thermophilus (strain ATCC BAA-491 / LMD-9).
